PPP2R5A
Type: protein
Organism: Homo sapiens
Identifier: Q15172
Protein name: Serine/threonine-protein phosphatase 2A 56 kDa regulatory subunit alpha isoform

Curated causal relations that act on it:
- EIF2AK2 (Interferon-induced, double-stranded RNA-activated protein kinase) up-regulates PPP2R5A by phosphorylation at Ser28 (VDGFTRKsVRKAQRQ).
  Evidence (PMID 18957415; Homo sapiens): Phosphorylation of serine 28 by pkr promotes mitochondrial localization of b56alpha, because wild-type but not mutant s28a b56alpha promoted mitochondrial pp2a activity.
- ANK2 (Ankyrin-2) up-regulates the quantity of PPP2R5A by relocalization.
  Evidence (PMID 19840192; Homo sapiens, cardiomyocyte cell line): Ankyrin-B is targeted to the M-line via its interaction with the C-terminal domain of the large sarcomeric protein obscurin. Obscurin is targeted to the M-line via its N-terminal interactions with myomesin and titin. This population of ankyrin-B recruits B56α, a regulatory subunit of protein phosphatase 2A, to the M-line where the phosphatase may regulate the phosphorylation status of contractile and signalling proteins.
- PRKCA (Protein kinase C alpha type) down-regulates the activity of PPP2R5A by phosphorylation at Ser41 (RQKRSQGsSQFRSQG).
  Evidence (PMID 24225947; in vitro): In this study, we identified a novel phosphorylation site at Ser(41) of B56α. This phosphoamino acid residue was efficiently phosphorylated in vitro by PKCα.